MYBPC3 (Homo sapiens): relations recorded in PhosphoSitePlus

MYBPC3 has its phosphorylation controlled by GSK3B [PMID 20018870, 20151718, 20850451, 23277198, 23619294, 31519753]; PRKACA [PMID 17560599, 20018870, 20151718, 20850451, 22281395, 23213108 and 4 more]; PRKD1 [PMID 20018870, 20151718, 20850451, 23277198, 23619294, 31519753].